Meridamycin biosynthetic gene cluster (DoBISCUIT)

strain DSM 4137

Genes, in cluster order
- merP (Merid_00010, DQ885223 7793-12610, +): non-ribosomal peptide synthetase. L-pipecolate; 1.2 NRPS
- merA (Merid_00020, DQ885223 12607-29772, +): polyketide synthase. 1.1 PKS
  note: polyketide synthase
  modules and substrates: 0 malonyl-CoA; 1 methylmalonyl-CoA; 2 methylmalonyl-CoA; 3 malonyl-CoA
  domain order (lower case is inactive): KSQ - AT - ACP - KS - AT - KR - ACP - KS - AT - DH - KR - ACP - KS - AT - KR - ACP
  PMID 17159202: Organization of the biosynthetic gene cluster in Streptomyces sp. DSM 4137 for the novel neuroprotectant polyketide meridamycin. (Microbiology. , 2006) Curator's comment: meridamycin biosynthetic gene clusterを同定した文献。 merA(5,721a.a): polyketide synthase Related Reference ACC Q1WEK9 PmId PMID 16806745: Isolation and characterization of meridamycin biosynthetic gene cluster from Streptomyces sp. NRRL 30748. (Gene. , 2006) Curator's comment: 2nd, id87%, 0.0 Streptomyces sp. NRRL 30748_merA Polyketide synthase Streptomyces sp. NRRL 30748でのmeridamycin生合成gene cluster同定。 MerA(5712aa): PKS(Loading module, module 1-3) MerAのKR1 domain削除でmeridamycin analogue, C36-keto-meridamycin産生。
- merB (Merid_00030, DQ885223 29830-51366, +): polyketide synthase. 1.1 PKS
  note: polyketide synthase
  modules and substrates: 4 ethylmalonyl-CoA; 5 methylmalonyl-CoA; 6 methylmalonyl-CoA; 7 methylmalonyl-CoA
  domain order (lower case is inactive): KS - AT - DH - KR - ACP - KS - AT - KR - ACP - KS - AT - DH - ER - KR - ACP - KS - AT - DH - KR - ACP
  PMID 17159202: Organization of the biosynthetic gene cluster in Streptomyces sp. DSM 4137 for the novel neuroprotectant polyketide meridamycin. (Microbiology. , 2006) Curator's comment: meridamycin biosynthetic gene clusterを同定した文献。 merB(7,178a.a): polyketide synthase Related Reference ACC Q1WEK8 PmId PMID 16806745: Isolation and characterization of meridamycin biosynthetic gene cluster from Streptomyces sp. NRRL 30748. (Gene. , 2006) Curator's comment: 2nd, id92%, 0.0 Streptomyces sp. NRRL 30748_merB Polyketide synthase Streptomyces sp. NRRL 30748でのmeridamycin生合成gene cluster同定。 MerB(7102aa): PKS(module 4-7)
- merC (Merid_00040, DQ885223 51363-86177, +): polyketide synthase. 1.1 PKS
  note: polyketide synthase
  modules and substrates: 8 malonyl-CoA; 9 malonyl-CoA; 10 methylmalonyl-CoA; 11 malonyl-CoA; 12 malonyl-CoA; 13 methylmalonyl-CoA; 14 malonyl-CoA
  domain order (lower case is inactive): KS - AT - KR - ACP - KS - AT - KR - ACP - KS - AT - KR - ACP - KS - AT - KR - ACP - KS - AT - KR - ACP - KS - AT - DH - ER - KR - ACP - KS - AT - dh - kr - ACP
  PMID 17159202: Organization of the biosynthetic gene cluster in Streptomyces sp. DSM 4137 for the novel neuroprotectant polyketide meridamycin. (Microbiology. , 2006) Curator's comment: meridamycin biosynthetic gene clusterを同定した文献。 merC(11,604a.a): polyketide synthase extension 8-14 Related Reference ACC Q1WEK7 PmId PMID 16806745: Isolation and characterization of meridamycin biosynthetic gene cluster from Streptomyces sp. NRRL 30748. (Gene. , 2006) Curator's comment: 2nd, id89%, 0.0 Streptomyces sp. NRRL 30748_merC Polyketide synthase Streptomyces sp. NRRL 30748でのmeridamycin生合成gene cluster同定。 MerC(7968aa): PKS(module 8-13 KS) ACC Q1WEK6 PmId PMID 16806745: Isolation and characterization of meridamycin biosynthetic gene cluster from Streptomyces sp. NRRL 30748. (Gene. , 2006) Curator's comment: 8th, id88%, 0.0 Streptomyces sp. NRRL 30748_merD Polyketide synthase Streptomyces sp. NRRL 30748でのmeridamycin生合成gene cluster同定。 MerD(3425aa): PKS(module 13 AT -14)
- merD (Merid_00050, DQ885223 86051-87277, +): putative cytochrome P450. C-9; 3.3 modification reduction

PKS Type: PKS-NRPS hybrid
Starter Unit: malonyl-CoA
Chain Length: 15
Sugar Unit: none
Classification: Other Macrocyclic Lactone
Activity: Neuroprotective, Non-immunosuppressive
Composition: C45H75NO12, Meridamycin

References
Organization of the biosynthetic gene cluster in Streptomyces sp. DSM 4137 for the novel neuroprotectant polyketide meridamycin. Sun Y, Hong H, Samborskyy M, Mironenko T, Leadlay PF, Haydock SF. Microbiology. 152 (2006) 3507-15, PMID 17159202